microRNA: hsa-miR-4293
Species: Homo sapiens
Database: miRTarBase
Content: experimentally tested microRNA to target interactions; genes are those of the organism named

Weak evidence from HITS-CLIP, PMID 19536157 (6):
- STON2 (stonin 2)
- SRGAP1 (SLIT-ROBO Rho GTPase activating protein 1)
- MSX2 (msh homeobox 2)
- SLC9A8 (solute carrier family 9 member A8)
- ZNF35 (zinc finger protein 35)
- SETDB2 (SET domain bifurcated histone lysine methyltransferase 2)

Weak evidence from HITS-CLIP, PMID 23313552 (20):
- PLGLB1 (plasminogen like B1)
- BZW1 (basic leucine zipper and W2 domains 1)
- MICA (MHC class I polypeptide-related sequence A)
- CCSER2 (coiled-coil serine rich protein 2)
- MAST3 (microtubule associated serine/threonine kinase 3)
- FPR1 (formyl peptide receptor 1)
- AP3B2 (adaptor related protein complex 3 subunit beta 2)
- ELP3 (elongator acetyltransferase complex subunit 3)
- ATXN2 (ataxin 2)
- PAK1IP1 (PAK1 interacting protein 1)
- ATP13A4 (ATPase 13A4)
- PLGLB2 (plasminogen like B2)
- SMTNL2 (smoothelin like 2)
- MTFMT (mitochondrial methionyl-tRNA formyltransferase)
- CPT1A (carnitine palmitoyltransferase 1A)
- MMP17 (matrix metallopeptidase 17)
- ZNF574 (zinc finger protein 574)
- ZNF442 (zinc finger protein 442)
- NLRC3 (NLR family CARD domain containing 3)
- ZNF264 (zinc finger protein 264)

Weak evidence from HITS-CLIP, PMID 23824327 (13):
PAQR5 TIMM50 SELENON NDUFC2 MPV17L CXCR2 ZFAND4 TLN1 TNS4 UGGT1 RAB19 VGLL3 NCKIPSD

Weak evidence from HITS-CLIP, PMID 28735896 (1):
- ITPA (inosine triphosphatase)

Weak evidence from PAR-CLIP, PMID 20371350 (5):
FEM1A, FEN1, IFRD2, RPS26, TACR2

Weak evidence from PAR-CLIP, PMID 21572407 (7):
- ZNF75A (zinc finger protein 75A)
- SLC35E1 (solute carrier family 35 member E1)
- TRIM44 (TRIM family member 44)
- KLHL27 (kelch like family member 27)
- SRSF7 (serine and arginine rich splicing factor 7)
- TMPPE (transmembrane protein with metallophosphoesterase domain)
- TMA16 (translation machinery associated 16 homolog)

Weak evidence from PAR-CLIP, PMID 22012620 (2):
ZNF451, PEX14

Weak evidence from PAR-CLIP, PMID 22291592 (1):
- ARL6IP6 (ARF like GTPase 6 interacting protein 6)

Weak evidence from PAR-CLIP, PMID 23446348 (10):
AP3S2, MARVELD2, LTAP1, AOPEP, C18orf32, ARPIN-AP3S2, MCL1, TMBIM6, USF3, GATAD2B

Weak evidence from PAR-CLIP, PMID 23592263 (10):
JOSD1, OSBPL2, NUDT19, DOCK11, TDRKH, ATG9A, MICAL2, TMEM170B, TUBB2A, AGBL5

Weak evidence from PAR-CLIP, PMID 26701625 (8):
TUBB, SFN, B4GALNT1, CCNB1, ZSCAN25, PLD3, GTF2F1, RBM38

Weak evidence from PAR-CLIP, PMID 27292025 (32):
- ACAD10 (acyl-CoA dehydrogenase family member 10)
- AGAP9 (ArfGAP with GTPase domain, ankyrin repeat and PH domain 9)
- AIG1 (androgen induced 1)
- ATIC (5-aminoimidazole-4-carboxamide ribonucleotide formyltransferase/IMP cyclohydrolase)
- CC2D1B (coiled-coil and C2 domain containing 1B)
- CEP43 (centrosomal protein 43)
- CGNL1 (cingulin like 1)
- CLCC1 (chloride channel CLIC like 1)
- EEF2K (eukaryotic elongation factor 2 kinase)
- FUS (FUS DNA/RNA binding protein)
- GATA6 (GATA binding protein 6)
- GJC1 (gap junction protein gamma 1)
- GON7 (GON7 subunit of KEOPS complex)
- LETM1 (leucine zipper and EF-hand containing transmembrane protein 1)
- LRPAP1 (LDL receptor related protein associated protein 1)
- LY6K (lymphocyte antigen 6 family member K)
- LZIC (leucine zipper and CTNNBIP1 domain containing)
- NCBP3 (nuclear cap binding subunit 3)
- NUDCD2 (NudC domain containing 2)
- OCLN (occludin)
- POFUT2 (protein O-fucosyltransferase 2)
- POU2F3 (POU class 2 homeobox 3)
- PSD4 (pleckstrin and Sec7 domain containing 4)
- PTGIS (prostaglandin I2 synthase)
- QPCT (glutaminyl-peptide cyclotransferase)
- QPCTL (glutaminyl-peptide cyclotransferase like)
- RAB5B (RAB5B, member RAS oncogene family)
- RESF1 (retroelement silencing factor 1)
- RPL12 (ribosomal protein L12)
- TMEM154 (transmembrane protein 154)
- TPGS1 (tubulin polyglutamylase complex subunit 1)
- ZFAND5 (zinc finger AN1-type containing 5)
